Pathway figure: LINC00467: an oncogenic long noncoding RNA
Paper: LINC00467: an oncogenic long noncoding RNA. Xuyu Chen, et al. Cancer Cell Int. 2022;22:303. PMC9541002, F2
Candidate Homo sapiens genes, from OCR of the figure and alias matching: MIR4779, MIR7978, SIRT6, CTNNB1, EZH2, HTRA3, LINC00467

Caption: Mechanisms of LINC00467 in lung cancer. LINC00467 exerted its carcinogenesis function by sponging miR‐4779 and miR‐7978. A novel linc00467/miR-20b-5p/CCND1 signaling in LUAD. silencing LINC00467 upregulates miR-125a-3p to decrease cisplatin resistance via inhibiting SIRT6 and inactivating the ERK1/2 signaling pathway. LINC00467 bound EZH2 regulate HTRA3 to mediate oncogenic effects. STAT1-induced upregulation of LINC00467 leading to LUAD progression by epigenetically silencing DKK1 to activate Wnt/b-catenin signaling pathway. LINC00467 acts as a cancer promoter via activation of Akt signal pathway leading to advanced clinical stages and poor outcome
